Organism: Caldanaerobacter subterraneus subsp. tengcongensis (strain DSM 15242 / JCM 11007 / NBRC 100824 / MB4) (Thermoanaerobacter tengcongensis)

Member: Lipoprotein signal peptidase, gene lspA (TTE1539), UniProt Q8R9R0, EC 3.4.23.36
  Release of signal peptides from bacterial membrane prolipoproteins. Hydrolyzes -Xaa-Yaa-Zaa-|-(S,diacylglyceryl)Cys-, in which Xaa is hydrophobic (preferably Leu), and Yaa (Ala or Ser) and Zaa (Gly or Ala) have small, neutral side chains.
  Location: Cell membrane; Multi-pass membrane protein
  Evidence for the pathway: by sequence model

Pathway: lipoprotein biosynthesis (signal peptide cleavage) (protein modification) in Caldanaerobacter subterraneus subsp. tengcongensis (strain DSM 15242 / JCM 11007 / NBRC 100824 / MB4) (Thermoanaerobacter tengcongensis).
